Enzyme: Transferred to 4.4.1.13
EC 4.4.1.8
Class: Lyases > Carbon-sulfur lyases > Carbon-sulfur lyases (only sub-subclass identified to date)

[Comment]
- Transferred entry: cystathionine beta-lyase. Now included in EC 4.4.1.13, cysteine-S-conjugate beta-lyase

[History]
- EC 4.4.1.8 created 1972, deleted 2018
